Possible Homo sapiens genes, matched automatically to the figure's text: TLR2, TLR4, TBK1, TRAF6, CGAS, TLR3, TLR8, TLR7, IRF3, IRF7

Caption: Autophagy-mediated elimination of pathogens. (A) Once a virus enters a cell, (I) viral DNA may be exposed in the cytoplasm, leading to cGAS-STING pathway activation and IFN-I expression, thus triggering the antiviral defense; or (II) viral RNA (endosome) can be recognized by TLR3 (dsRNA) and by TLR7 or TLR8 (ssRNA), triggering IRAK and TRAF6, which leads to IFN-I synthesis. Virus recognition by TLR2 or TLR4 may also trigger the cascade that leads to IFN-I (IRF3, IRF7, or NF-kB) and pro-inflammatory cytokine activation transcription factors. (B) Once pathogens enter the cell, a parasitophorous vacuole with glycosylated molecules starts enclose them. Galectins present in this vacuole bind to NDP52, which interacts directly with E3 ligase LRSAM1 and indirectly with TBK1. TBK1 interacts with optineurin. NDP52 binds to LC3-II, resulting in xenophagy activation. LRSAM1 polymerize ubiquitin at different targets that are yet to be identified. This hypothetical model includes the pathogen and the parasitophorous vesicle as targets. NDP52 recognizes the ubiquitin tags, optineurin, and sequestosome-I. TBK1 phosphorylates optineurin and sequestosome (I) After these steps, the autophagic isolation membrane elongates to capture the pathogen to degrade it.
Paper: Autophagy in Viral Development and Progression of Cancer. Alejandra Suares, et al. Front Oncol. 2021;11:603224. PMC7982729, F4
Pathway figure: Autophagy-mediated elimination of pathogens
